oleoyl-[acyl-carrier-protein] hydrolase
Rhea reaction RHEA:15057

Enzyme classification: EC 3.1.2.14, oleoyl-[acyl-carrier-protein] hydrolase
Equation: (9Z)-octadecenoyl-[ACP] + H2O = (9Z)-octadecenoate + holo-[ACP] + H(+)
Left side:
- (9Z)-octadecenoyl-[ACP]: GENERIC:9924; reactive part O-(S-(9Z)-octadecenoylpantetheine-4'-phosphoryl)-L-serine residue (CHEBI:78783)
- H2O [water]: CHEBI:15377; formula H2O, charge 0; SMILES O
Right side:
- (9Z)-octadecenoate [oleate]: CHEBI:30823; formula C18H33O2, charge -1; SMILES CCCCCCCC/C=C\CCCCCCCC(=O)[O-]
- holo-[ACP]: GENERIC:9685; reactive part O-(pantetheine-4'-phosphoryl)-L-serine residue (CHEBI:64479)
- H(+) [hydron]: CHEBI:15378; formula H, charge 1; SMILES [H+]
Reaction SMILES (left to right): *N[C@@H](COP(=O)([O-])OCC(C)(C)[C@@H](O)C(=O)NCCC(=O)NCCSC(=O)CCCCCCC/C=C\CCCCCCCC)C(*)=O.[H]O[H]>>CCCCCCCC/C=C\CCCCCCCC(=O)[O-].*N[C@@H](COP(=O)([O-])OCC(C)(C)[C@@H](O)C(=O)NCCC(=O)NCCS)C(*)=O.[H+]
Status: approved, chemically balanced.
Gene Ontology function: GO:0016297 fatty acyl-[ACP] hydrolase activity
Cross-references: MetaCyc 3.1.2.14-RXN; KEGG R02814
Specific form of: a fatty acyl-[ACP] + H2O = a fatty acid + holo-[ACP] + H(+) (RHEA:44596)

Enzymes curated in Swiss-Prot (22 proteins, 19 organisms):
- Arabidopsis thaliana (Mouse-ear cress): FATA, Oleoyl-acyl carrier protein thioesterase 1, chloroplastic (Q42561; experimental; PMID:12061798); FATA2, Oleoyl-acyl carrier protein thioesterase 2, chloroplastic (Q9SV64)
- Escherichia coli (strain K12): tesA, Thioesterase 1/protease 1/lysophospholipase L1 (P0ADA1; physiological direction left-to-right; experimental; PMID:4554913)
- Homo sapiens (Human): OLAH, S-acyl fatty acid synthase thioesterase, medium chain (Q9NV23; experimental; PMID:26663084)
- Rattus norvegicus (Rat): Olah, S-acyl fatty acid synthase thioesterase, medium chain (P08635; experimental; PMID:8446599)
- Anas platyrhynchos (Mallard) (Anas boschas): S-acyl fatty acid synthase thioesterase, medium chain (P00633)
- Aspergillus nidulans (strain FGSC A4 / ATCC 38163 / CBS 112.46 / NRRL 194 / M139) (Emericella nidulans): pkiC, Fatty acid synthase beta subunit pkiC (A0A1U8QK63; by similarity); stcK, Fatty acid synthase beta subunit stcK (Q00706; by similarity); atnM, Fatty acid synthase beta subunit aflB (Q5AV07; by similarity)
- Aspergillus oryzae (strain ATCC 42149 / RIB 40) (Yellow koji mold): oryfasB, Fatty acid synthase subunit beta (Q2TXG3; by similarity)
- Aspergillus parasiticus (strain ATCC 56775 / NRRL 5862 / SRRC 143 / SU-1): aflB, Fatty acid synthase beta subunit aflB (Q8TGA1; curator inference; PMID:16256699)
- Candida albicans (Yeast): FAS1, Fatty acid synthase subunit beta (P34731)
- Cochliobolus carbonum (Maize leaf spot fungus) (Bipolaris zeicola): TOXC, Fatty acid synthase beta subunit TOXC (Q92215; by similarity)
- Coriandrum sativum (Coriander) (Chinese parsley): FATA, Oleoyl-acyl carrier protein thioesterase, chloroplastic (Q42712)
- Dothistroma septosporum (strain NZE10 / CBS 128990) (Red band needle blight fungus) (Mycosphaerella pini): hexB, Fatty acid synthase beta subunit hexB (M2XHU6; by similarity)
- Escherichia coli O6:H1 (strain CFT073 / ATCC 700928 / UPEC): tesA, Thioesterase 1/protease 1/lysophospholipase L1 (P0ADA2; physiological direction left-to-right; by similarity)
- Gibberella zeae (strain ATCC MYA-4620 / CBS 123657 / FGSC 9075 / NRRL 31084 / PH-1) (Wheat head blight fungus) (Fusarium graminearum): FG00037, Fatty acid synthase subunit beta (I1S489; by similarity)
- Monascus ruber (Mold): pigK, Fatty acid synthase beta subunit pigK (A0A1C8AX29; by similarity)
- Mus musculus (Mouse): Olah, S-acyl fatty acid synthase thioesterase, medium chain (Q8R197; by similarity)
- Saccharomyces cerevisiae (strain ATCC 204508 / S288c) (Baker's yeast): FAS1, Fatty acid synthase subunit beta (P07149)
- Schizosaccharomyces pombe (strain 972 / ATCC 24843) (Fission yeast): fas1, Fatty acid synthase subunit beta (Q9UUG0)
- Yarrowia lipolytica (strain CLIB 122 / E 150) (Yeast) (Candida lipolytica): FAS1, Fatty acid synthase subunit beta (P34229)

Literature: PMID:7567999, PMID:4554913, PMID:12061798, PMID:30409, PMID:16256699, PMID:3134
